3,4-dichlorobenzoate-cis-4,5-diol (cpd22898) in ModelSEED biochemistry

formula C7H5Cl2O4, charge -1, mass 224.0; SMILES O=C([O-])C1=C[C@H](O)[C@@](O)(Cl)C(Cl)=C1; InChIKey PJTLPFXCDNXXNB-CAHLUQPWSA-M

MetaCyc CPD-11225

Formed in:
- O2 + 3,4-dichlorobenzoate + Donor-H2 <=> Acceptor + 3,4-dichlorobenzoate-cis-4,5-diol (rxn20901, EC 1.14.12.-)
Consumed in:
- 3,4-dichlorobenzoate-cis-4,5-diol <=> H+ + Cl- + 5-chloro-3,4-dihydroxybenzoate (rxn20902)